Foscarnet Action Pathway (SMP0125887)

Organism: Homo sapiens
Category: Metabolite Pathway / Drug Action

Summary:
Foscarnet is an antiviral used to treat CMV, HIV, and HSV infections. Foscarnet is an organic analogue of inorganic pyrophosphate that inhibits replication of herpes viruses in vitro including cytomegalovirus (CMV) and herpes simplex virus types 1 and 2 (HSV-1 and HSV-2). Foscarnet does not require activation (phosphorylation) by thymidine kinase or other kinases and therefore is active in vitro against HSV TK deficient mutants and CMV UL97 mutants. Foscarnet exerts its antiviral activity by a selective inhibition at the pyrophosphate binding site on virus-specific DNA polymerases at concentrations that do not affect cellular DNA polymerases. Foscarnet inhibits the activity of DNA polymerase by competing with its substrate dGTP. Less viral proteins produced, fewer viruses can form.

Genes in the diagram:
CDR20291_0805

Compounds and other labels in the diagram:
Foscarnet

References:
PMID 17139284, PMID 17016423, PMID 17197042, PMID 17926642, PMID 16415021, PMID 29126136